Glycan: Hyosophorin
KEGG glycan G10095
Also called: (Gal)10 (GalNAc)5 (GlcNAc)7 (LFuc)5 (Man)3 (Asn)1

Properties:
- Mass: 5276.9 (Asn)
- Composition: (Gal)10 (GalNAc)5 (GlcNAc)7 (LFuc)5 (Man)3 (Asn)1

Cross-references:
- CCSD
- GlyTouCan: G13422DI
- JCGGDB: JCGG-STR000734

References:
- Seko A et al. Structural studies of fertilization-associated carbohydrate-rich glycoproteins (hyosophorin) isolated from the fertilized and unfertilized eggs of flounder, Paralichthys olivaceus. Presence of a novel penta-antennary N-linked glycan chain in the tandem repeating glycopeptide unit of hyosophorin. J Biol Chem 264:15922-9 (1989) PMID:2777771
